A biosynthetic gene cluster
Organism: Embleya scabrispora DSM 41855 (NCBI taxon 1123320)
Biosynthetic class: ribosomal, RiPP (RiPP type Atropopeptide; precursor peptide embA, core WFIWY; other crosslink between residues 1 and 4)
Locus: KB889561.1, positions 321250-322611. Evidence linking the locus to the compound: Heterologous expression [doi:10.1101/2023.11.03.565440]
Annotation: completeness complete, quality high, entry retired (validation failed).

Annotated genes
- embA: precursor

References: doi:10.1101/2023.11.03.565440

This cluster makes Scabrirubin (MIBiG BGC0003121).

Compounds
- Scabrirubin: also called Embyscamide; C37H40N6O5, 648.7640 Da; class Macrocyclic; SMILES CC[C@H](C)[C@@H]1NC(=O)[C@H](CC2=CC=CC=C2)NC(=O)[C@@H](N)CC2=CNC3=C2C=CC=C3N2C=C(C[C@H](NC1=O)C(O)=O)C1=C2C=CC=C1; structure evidence: NMR [doi:10.1101/2023.11.03.565440]